Curated chemical-gene interactions, Comparative Toxicogenomics Database (part 1 of 5)
Organism: Homo sapiens

The compound results in increased expression of mRNA:
- ABCC2, ABLIM3, AIFM2, AKAP12, AKR1B1, AKR1C3, ALAS1, ALYREF, AMIGO2, ANXA10, ARHGAP45, ASAP2, ATAD3B, ATF5, ATL1, ATOX1, BAMBI, BCL9L, BDKRB1, BLVRB, BRI3, C11orf24, CALU, CBR1, CBX4, CBX6, CCDC22, CCDC71L, CCDC80, CCL20, CCL26, CCN1, CCN2, CCND1, CDKN1A, CEBPB, CENPW, CES1, CES1P1, CHST11, CKAP4, CLCF1, CLSPN, COA6, COX17, CREB3L2, CSF3, CSRP1, CSRP2, CTSL, CXCL3, CXCL5, CXCL8, CYP1A1, CYP1B1, CYP4F11, DAPK3, DAZAP1, DDX54, DGKZ, DHRS3, DHRS7, DLX2, DNAJB4, DOHH, DRAP1, DUS1L, DUSP4, DVL1, DYNLL2, ECM1, EFNB2, EGR1, EMP1, EPGN, EPHX1, EPN1, EREG, F3, FADS1, FAM167A, FAM20C, FAM219A, SACK1H, TSLIG3C, FBLIM1, FBXO39, FBXO45, FGF2, FGFRL1, FHL2, FLNA, FLRT2, FN1, FOSL1, FOXP4, FSTL3, FTH1P12, FTH1P2, FTH1P20, FTH1P23, FTH1P7, FTH1P8, FTLP3, FXR2, GADD45A, GATA6, GBP1, GCNT1, GDF15, GGH, GLIPR1, GNG11, GNG5, GPAT3, GPC1, GPRC5A, GPRIN1, GSK3A, GSK3B, H1-10, H4C3, HBEGF, HCFC1, HKDC1, HMGA2-AS1, HNRNPA0, HOXA3, HOXC8, HS3ST3A1, HSD11B1, HSD17B2, HSPA1A, HSPB8, HTATIP2, IER3, IGFBP3, IGFBP6, IKBKG, IL1A, IL1B, IL24, INO80E, INSYN2B, IRAK1, IRF2BP1, IRF2BPL, ITGA3, ITGA5, ITM2C (PMID 38568856)
- JUN, KATNAL1, KDELR3, KIF1C, KLC2, KLF16, KPNA4, KRT17, LAMB3, LAMP1, LIF, LIMK1, LIMS1, LMO4, LPXN, LRP8, LRRC59, LY6K, MAFG, MANF, MAP1B, MAP4K4, MAP7D1, MBD3, MCM8, MED10, MID1IP1, MLLT1, MLLT11, MLPH, MMP14, MPHOSPH6, MPRIP, MRPL41, MSMO1, MT1L, MT2P1, MTA1, MYADM, MYL9, MYO5A, NACC1, NAV3, NBL1, NCOR2, NCS1, NIBAN2, NMRAL2P, NOP10, NRCAM, NRGN, NT5E, OGFR, OST4, PACC1, PAK4, PDLIM7, PEA15, PELP1, PGD, PGRMC2, PHLDA1, PHLDA2, PHRF1, PI3, PIM1, PKMYT1, PLD5, PLEC, PLEKHO1, PLPP1, PLXNA2, PMAIP1, POPDC3, POSTN, PPDPF, PPP1R18, PTGS2, PTMS, PTPN23, PXDC1, RAB5IF, RABL6, RAPH1, RECQL4, RING1, RIPOR1, ROMO1, RPL22L1, RPS6KA4, RRS1, RTN4, RUSC2, S100A11, S100A2, SAPCD2, SART1, SAT1, SCAF1, SDC1, SDCBP2, SDF2L1, SEC24D, SEC61G, SEL1L3, SEPTIN9, SERPINB2, SF3A2, SH2D2A, SH3BGRL3, SHISA4, SHROOM1, SLC22A4, SLC2A4RG, SLC37A2, SLC3A2, SLC48A1, SLC4A7, SLC6A6, SMTN, SNAI2, SNRNP70, SPHK1, SPOCD1, SPRY4, SPRYD7, SQSTM1, SRXN1, SSR3, STAC, SUN2, TAGLN, TALDO1, TBC1D7, TDP2, TELO2, TFPI2, TGFB1, TGFBI, THBD, TIGD5, TIMP1, TIPARP, TLNRD1, TMED9, TMEM54, TNFRSF12A, TNFSF9, TOR4A, TPST1 (PMID 38568856)
- TRIM28, TSPAN7, TUBA1A, TUBB2A, TXN, UBASH3B, UBC, UBE2R2, UGDH, UNKL, VEGFC, VSTM2L, WNT5A, WSB2, XBP1, YIPF5, ZCRB1, ZFP36L1, NOAZFP, ZNF598, ZNF746, ZNF768, ZNF787, POLR1H, ZYX (PMID 38568856)
- AKR1B10, ALDH3A1, ALDH3A2, ANKRD1, ANKRD44, ANO4, B4GALNT1, CDKN2B, CRYAB, DGKI, FTH1, G6PD, GFAP, IL11, IL18, LTBP2, MAP1A, MAP2, MEGF9, MGST1, NES, OLIG2, PANX2, PMEPA1, RASL11B, RGS16, SFN, SKIL, SLC22A14, TCF7, THBS1, TNFRSF19, TRIM16, TRIM16L, TUBA4A, TUBB3 (PMID 37939567)
- AKR1C1, AKR1C2, ALDH1A1, ARRDC4, ASPH, EDNRB, KITLG, ME1, MT1E, MT1F, MT1G, MT1H, MT1HL1, MT1M, MT1X, MT2A, PIR, PTGR1, SLC12A8, SLC7A11, TDO2, TMEM158, TMEM255A (PMID 22839698)
- EGF, F13A1, F2RL2, FTL, GREM1, LUCAT1, OSGIN1, SERPINE1, SLC7A8, SPP1, TXNRD1, VGF (PMID 27562236)
- GCLC, GCLM, GSTA1, HMOX1, NFE2L2, NQO1 (PMID 26498409)
- CAT, GPX1, SOD1, SOD2 (PMID 31610155)
- CHD8, CTNNB1 (PMID 38072110)
- GAST (PMID 23765435)
- MEST (PMID 25596546)
- PON2 (PMID 22271317)
- TNF (PMID 15302094)

The compound results in decreased expression of mRNA:
- ABCA6, ABCA9, ABCD4, ACAD8, ACOT11, ACSF2, ACSL1, ACSL4, ADH1B, ADSS1, AIF1L, ALDH3B1, ALDOC, ALOX15B, AMIGO1, ANKRD10, ANKRD2, ANKZF1, AQP3, ARID5B, ASS1, ATP1A1, ATP8A1, ATP8B3, AUH, B3GNT3, BCL6, BIRC3, BMP1, BNIP3L, C11orf86, C1orf54, C20orf96, C3, C5AR1, CA2, CA9, CADM3, CAMK2B, CAVIN2, CCDC69, CCNL2, CD70, CDH1, CDH3, CDK18, CDK5RAP3, CDKN1C, CES4A, CITED2, CLCA2, CLDN7, COQ5, CPNE2, CPVL, CTSD, CXADR, CXCR4, CYFIP2, CYP27B1, CYP4B1, CYP4X1, DAPK2, DBNDD1, DCAF6, DDIT4, DEPP1, DLG5, DLK2, DPYD, DPYSL2, DSG3, DSP, DTWD1, DUSP23, EDN2, EFEMP1, EFNA1, EHF, EIF5, ELF3, ENTPD2, EPB41L4A-AS1, EPB41L4A-DT, EPCAM, ERRFI1, ETNK2, ETS2, F2R, FAM185A, FBXO9, FGFBP1, FGL1, FIBIN, FOS, GALNT15, GGT5, GLUD1, GLUL, GPD1L, GPM6B, GRAMD2A, GRB7, GRHL3, H2AC6, HMGCS1, HNRNPDL, HYMAI, IFI16, IFITM2, IFITM3, IFNGR1, IGFL2-AS1, IL1R2, IL33R, IL6, IL7R, ING4, IPO5, IPO7, IRF6, JUP, KCNB1, KCNK2, KDM3A, KDM7A-DT, KHK, CRACDL, KRT15, KRT80, LAMA5, LAMB1, LAPTM5, LEPR, LETMD1, LINC01315, LOX, LPIN1, LRG1, LTF, MAFB, MAL2, MBD4, TMT1A, MIR210HG, MMP28, MRPS27, MSLN, MTUS1, MUC1 (PMID 38568856)
- MXD4, MYBPC1, NAPRT, NCOA7, NDRG1, NFIL3, NPRL2, NUP210, OPN3, PARP4, PC, PDK1, PDK4, PDLIM2, PDZK1IP1, PER2, PKP2, PLD2, PM20D2, PNRC1, PNRC2, PPL, PRR15L, PRSS8, RAB17, RERG, RHOV, RIPK4, RIPOR2, RORC, RSRP1, S100A4, S100A8, S100A9, SAA1, SAA2, SCNN1A, SCNN1B, SCNN1G, SELENBP1, SERPINB3, SERPINB4, SFTPB, SGK1, SGPP2, SH3RF2, SIN3A, SLC16A5, SLC25A23, SLC26A2, SLC27A2, SLC29A2, SLC39A8, SLC4A11, SLCO2A1, SLCO4A1, SLFN5, SMOX, SNCAIP, SNHG7, SOD2, SPTSSA, SSH3, ST20, STAC2, STAT3, STC1, SULT1E1, SUSD2, SYT8, SYTL1, TACC2, TFCP2L1, TGM1, TJP3, TNFSF14, TNNI2, TNS2, TP53, TRIM29, TSC22D3, TSPAN1, TST, TTC13, TXNIP, UBXN1, UBXN2B, UNC93B1, VAT1L, VAV3, YPEL3, ZNF467, ZNF692 (PMID 38568856)
- ANXA2P2, API5P1, ATF4P4, MT-ATP8, BCLAF1P2, BRD7P2, BZW1P2, CDC42P6, COX6A1P2, CSNK2A3, DGKZP1, DHFRP1, DOK5, DYNC1I2P1, EEF1A1P5, EEF1A1P6, EEF1B2P3, EIF1AXP1, EIF2S2P4, EIF3CL, EIF3FP3, EIF4A1P2, EIF4BP6, EIF4BP7, EIF4EP2, EIF4HP1, EIF5AL1, ENDOG, ENSAP2, FKBP1C, FTH1P2, FZD2, FZD8, GAPDHP1, GCSHP5, GRIP1, HES4, HMGB1P5, HMGN2P3, HMGN2P5, HNRNPA1P10, HNRNPA3P6, HNRNPCP2, HNRNPKP4, HNRNPLP2, HSP90AA2P, HSP90AB3P, HSPD1P1, IFI6, ITGB1P1, NAMPTP1, NPM1P24, NPM1P27, NPTX1, NUS1P1, OLA1P1, PABPC3, PDF, PDIA3P1, PDXP, PPIAP22, PPIAP31, PPP1R14BP3, PSMC1P1, PTGES3P1, PTMAP2, RAC1P2, RANP1, RPL10AP6, RPL12P4, RPL13AP5, RPL13P12, RPL14P1, RPL15P3, RPL18AP3, RPL24P4, RPL24P8, RPL26P19, RPL35P5, RPL39P3, RPL3P4, RPL4P4, RPL4P5, RPL6P27, RPL7AP30, RPL7AP6, RPL7P1, RPL7P9, RPLP0P6, RPS13P2, RPS23P8, RPS24P8, RPS3AP47, RPS3AP6, RPS7P1, RPS7P11, RPSAP15, SCARF2, SERBP1P5, SETP14, SNRPEP4, SPCS2P4, SRP9P1, ST13P6, SUCLG2P2, TCEA1P2, TMSB4XP8, TPI1P1, TUBBP1, UBE2MP1, WDR86, XRCC6P2, YBX1P1, YBX1P2, YWHAZP3 (PMID 37939567)
- B3GALT2, DIO3OS, MIR503HG (PMID 27562236)
- IGF2 (PMID 25596546)
- SOX2 (PMID 38072110)

The compound results in increased expression of protein:
- FASN, SQSTM1, SREBF1, SREBF2 (PMID 34842334)
- CDC25C, SMARCA2, SMARCA4 (PMID 38072110)
- F2RL2, PANX2, TRIM16L (PMID 37939567)
- APEX1, CCND1 (PMID 23370007)
- BAX, HMOX1 (PMID 26498409)
- CYBB, SOD1 (PMID 15569323)
- GAST, JUN (PMID 23765435)
- NOS3 (PMID 11230275)
- SP1 (PMID 24462621)

The compound results in decreased expression of protein:
- MT1F, NES, S100B, VAPA (PMID 38072110)
- CLDN5, OCLN, TJP1 (PMID 24200059)
- IFNG, IL1B, TNF (PMID 15843504)
- COX4I1, HSPD1 (PMID 29660402)
- LAMP1, SIRT1 (PMID 34842334)
- BCL2 (PMID 26498409)
- CAT (PMID 15569323)
- PRKCA (PMID 11861786)
- VDAC1 (PMID 19822599)

The compound results in increased phosphorylation of protein:
- EGFR, RAF1, SRC (PMID 19133285)
- AKT1, STAT3 (PMID 26542248)
- MAPK1, MAPK3 (PMID 15302094)
- ATM (PMID 29660402)
- MTOR (PMID 34842334)

The compound affects the expression of protein:
- BAX, BCL2, BCL2L1, CASP3 (PMID 26542248)

The compound results in decreased activity of protein:
- APRT, HPRT1 (PMID 19428946)
- PON2 (PMID 22271317)

The compound results in increased activity of protein:
- CASP3 (PMID 23318731)
- HRAS (PMID 19133285)
- SOD1 (PMID 15569323)

The compound affects the localization of protein:
- FBL (PMID 10942594)
- PRKN (PMID 29660402)

The compound results in decreased methylation of gene:
- IGF2, MEST (PMID 25596546)

The compound results in increased oxidation of protein:
- MAPK1, MAPK3 (PMID 23370007)

The compound results in increased oxidation of protein modified form:
- MAPK1, MAPK3 (PMID 23370007)

The compound results in increased expression of protein modified form:
- APP (PMID 24462621)

The compound results in increased mutagenesis of protein:
- CD59 (PMID 17045307)

The compound results in increased secretion of protein:
- CXCL8 (PMID 22839698)

The compound binds to protein:
- FCGR3 (PMID 10666595)

The compound affects the phosphorylation of protein:
- MTF1 (PMID 24962574)

Interactions in context:
- [sodium arsenite co-treated with the compound] results in increased expression of AFG3L2 protein (PMID 38072110)
- [Cadmium Chloride co-treated with Benzo(a)pyrene co-treated with the compound] results in increased activity of AHR protein (PMID 29502740)
- [the compound co-treated with Benzo(a)pyrene] results in increased activity of AHR protein (PMID 29502740)
- [sodium arsenite co-treated with Benzo(a)pyrene co-treated with the compound] results in increased activity of AHR protein (PMID 29502740)
- [amyloid beta-protein (1-40) co-treated with amyloid beta-protein (25-35)] promotes the reaction [[the compound results in increased abundance of Lead] which results in increased expression of AIFM1 protein] (PMID 35300571)
- amyloid beta-protein (1-40) promotes the reaction [[the compound results in increased abundance of Lead] which results in increased expression of AIFM1 protein] (PMID 35300571)
- amyloid beta-protein (25-35) promotes the reaction [[the compound results in increased abundance of Lead] which results in increased expression of AIFM1 protein] (PMID 35300571)
- [the compound results in increased abundance of Lead] which results in increased expression of AIFM1 protein (PMID 31874198, 35300571)
- PPIF protein affects the reaction [[the compound results in increased abundance of Lead] which results in increased expression of AIFM1 protein] (PMID 31874198)
- [sodium arsenite co-treated with the compound] results in increased expression of AIFM1 protein (PMID 38072110)
- [sodium arsenite co-treated with the compound] results in decreased expression of ALDH3A2 protein (PMID 38072110)
- [the compound co-treated with zinc protoporphyrin] results in increased expression of ALMS1 mRNA (PMID 22839698)
- the compound binds to and results in increased activity of ANXA5 protein (PMID 11578147)
- [the compound co-treated with zinc protoporphyrin] results in increased expression of AP2A1 mRNA (PMID 22839698)
- [the compound co-treated with zinc protoporphyrin] results in decreased expression of AP3D1 mRNA (PMID 22839698)
- [sodium arsenite co-treated with Cadmium Chloride co-treated with chromic oxide co-treated with chromous chloride co-treated with the compound] results in decreased expression of APBA1 mRNA (PMID 12634122)
- APEX1 protein promotes the reaction [the compound results in increased expression of CCND1 protein] (PMID 23370007)
- APEX1 protein promotes the reaction [the compound results in increased phosphorylation of MAPK1 protein] (PMID 23370007)
- APEX1 protein promotes the reaction [the compound results in increased phosphorylation of MAPK3 protein] (PMID 23370007)
- APEX1 protein results in decreased susceptibility to the compound (PMID 23370007)
- the compound promotes the reaction [APEX1 protein results in increased phosphorylation of MAPK1 protein] (PMID 23370007)
- the compound promotes the reaction [APEX1 protein results in increased phosphorylation of MAPK3 protein] (PMID 23370007)
- the compound promotes the reaction [MAPK1 protein modified form binds to APEX1 protein] (PMID 23370007)
- [the compound results in increased expression of APEX1 protein] which results in increased abundance of Reactive Oxygen Species (PMID 23370007)
- [the compound co-treated with tolfenamic acid] results in decreased expression of APP mRNA (PMID 24462621)
- [the compound results in increased abundance of Lead] promotes the reaction [APP protein binds to APP protein] (PMID 31843630)
- [the compound results in increased abundance of Lead] promotes the reaction [APP protein binds to APP protein modified form] (PMID 31843630)
- [the compound results in increased abundance of Lead] promotes the reaction [[APP protein co-treated with APP protein modified form] results in decreased expression of GAP43 protein] (PMID 31843630)
- [the compound results in increased abundance of Lead] promotes the reaction [[APP protein co-treated with APP protein modified form] results in decreased expression of SYP protein] (PMID 31843630)
- [the compound results in increased abundance of Lead] promotes the reaction [APP protein modified form binds to APP protein modified form] (PMID 31843630)
- [the compound results in increased abundance of Lead] promotes the reaction [APP protein modified form results in decreased expression of GAP43 protein] (PMID 31843630)
- [the compound results in increased abundance of Lead] promotes the reaction [APP protein modified form results in increased expression of BACE1 protein] (PMID 31843630)
- [the compound results in increased abundance of Lead] promotes the reaction [APP protein results in decreased expression of GAP43 protein] (PMID 31843630)
- [the compound results in increased abundance of Lead] promotes the reaction [APP protein results in decreased expression of SYP protein] (PMID 31843630)
- [the compound results in increased abundance of Lead] promotes the reaction [APP protein results in increased expression of BACE1 protein] (PMID 31843630)
- [[the compound results in increased abundance of Lead] which co-treated with APP protein modified form] results in decreased expression of SYP protein (PMID 31843630)
- [sodium arsenite co-treated with the compound] results in increased expression of APP protein (PMID 38072110)
- tolfenamic acid inhibits the reaction [the compound results in increased expression of APP protein modified form] (PMID 24462621)
- [sodium arsenite co-treated with the compound] results in decreased expression of ARMC9 protein (PMID 38072110)
- [sodium arsenite co-treated with the compound] results in decreased expression of ASCC3 protein (PMID 38072110)
- [the compound co-treated with zinc protoporphyrin] results in decreased expression of ASF1A mRNA (PMID 22839698)
- [sodium arsenite co-treated with the compound] results in increased expression of ATF3 protein (PMID 38072110)
- [the compound results in increased abundance of Lead] which results in increased expression of ATF4 mRNA (PMID 39547369)
- ATF5 protein affects the reaction [[the compound results in increased abundance of Lead] which results in increased expression of CLPP mRNA] (PMID 39547369)
- ATF5 protein affects the reaction [[the compound results in increased abundance of Lead] which results in increased expression of HSPD1 mRNA] (PMID 39547369)
- ATF5 protein affects the reaction [[the compound results in increased abundance of Lead] which results in increased expression of LONP1 mRNA] (PMID 39547369)
- ATF5 protein affects the reaction [[the compound results in increased abundance of Lead] which results in increased expression of LONP1 protein] (PMID 39547369)
- ATF5 protein affects the susceptibility to [the compound results in increased abundance of Lead] (PMID 39547369)
- ATF5 protein results in decreased susceptibility to [the compound results in increased abundance of Lead] (PMID 39547369)
- [the compound results in increased abundance of Lead] which results in increased expression of ATF5 mRNA (PMID 39547369)
- [the compound results in increased abundance of Lead] which results in increased expression of ATF5 protein (PMID 39547369)
- ATM protein affects the reaction [the compound results in decreased expression of COX4 protein] (PMID 29660402)
- the compound promotes the reaction [PINK1 protein binds to ATM protein] (PMID 29660402)
- [the compound results in increased abundance of Lead] which results in increased expression of BACE1 protein (PMID 31843630)
- BACH1 gene mutant form inhibits the reaction [[the compound results in increased abundance of Lead] which results in decreased expression of DLG1 protein] (PMID 36096218)
- BACH1 gene mutant form inhibits the reaction [[the compound results in increased abundance of Lead] which results in decreased expression of NDUFB8 protein] (PMID 36096218)
- BACH1 gene mutant form inhibits the reaction [[the compound results in increased abundance of Lead] which results in decreased expression of SDHB protein] (PMID 36096218)
- BACH1 gene mutant form inhibits the reaction [[the compound results in increased abundance of Lead] which results in decreased expression of SYN1 protein] (PMID 36096218)
- BACH1 gene mutant form inhibits the reaction [[the compound results in increased abundance of Lead] which results in decreased expression of UQCRC2 protein] (PMID 36096218)
- BACH1 gene mutant form results in decreased susceptibility to [the compound results in increased abundance of Lead] (PMID 36096218)
- Hemin inhibits the reaction [[the compound results in increased abundance of Lead] which results in increased expression of BACH1 protein] (PMID 36096218)
- [the compound results in increased abundance of Lead] which results in increased expression of BACH1 protein (PMID 36096218)
- [sodium arsenite co-treated with Cadmium Chloride co-treated with chromic oxide co-treated with chromous chloride co-treated with the compound] results in decreased expression of BAG1 mRNA (PMID 12634122)
- [sodium arsenite co-treated with the compound] results in increased expression of BAG3 protein (PMID 38072110)
- [[amyloid beta-protein (1-40) co-treated with amyloid beta-protein (25-35)] co-treated with [the compound results in increased abundance of Lead]] results in increased expression of BAK1 protein (PMID 35300571)
- [[the compound results in increased abundance of Lead] which co-treated with amyloid beta-protein (25-35)] results in increased expression of BAK1 protein (PMID 35300571)
- [the compound results in increased abundance of Lead] which results in increased expression of BAK1 protein (PMID 35300571)
- NFE2L2 protein inhibits the reaction [the compound results in increased expression of BAX protein] (PMID 26498409)
- [sodium arsenite co-treated with the compound] results in decreased expression of BCL10 protein (PMID 38072110)
- NFE2L2 protein inhibits the reaction [the compound results in decreased expression of BCL2 protein] (PMID 26498409)
- HMOX1 protein affects the reaction [the compound affects the expression of BCL2L1 protein] (PMID 26542248)
- [sodium arsenite co-treated with Cadmium Chloride co-treated with chromic oxide co-treated with chromous chloride co-treated with the compound] results in decreased expression of BMP2 mRNA (PMID 12634122)
- [sodium arsenite co-treated with Cadmium Chloride co-treated with chromic oxide co-treated with chromous chloride co-treated with the compound] results in increased expression of BMP4 mRNA (PMID 12634122)
- [sodium arsenite co-treated with the compound] results in increased expression of BNC2 protein (PMID 38072110)
- [sodium arsenite co-treated with the compound] results in decreased expression of BNIP3 protein (PMID 38072110)
- [the compound co-treated with zinc protoporphyrin] results in increased expression of CAND1 mRNA (PMID 22839698)
- [sodium arsenite co-treated with Cadmium Chloride co-treated with chromic oxide co-treated with chromous chloride co-treated with the compound] results in increased expression of CASP10 mRNA (PMID 12634122)
- [[amyloid beta-protein (1-40) co-treated with amyloid beta-protein (25-35)] co-treated with [the compound results in increased abundance of Lead]] results in increased cleavage of CASP3 protein (PMID 35300571)
- HMOX1 protein affects the reaction [the compound affects the expression of CASP3 protein] (PMID 26542248)
- [the compound results in increased abundance of Lead] which results in increased cleavage of CASP3 protein (PMID 35300571)
- NFE2L2 protein inhibits the reaction [the compound results in increased activity of CASP3 protein] (PMID 26498409)
- Ascorbic Acid inhibits the reaction [[the compound results in increased abundance of Lead] which results in decreased activity of CAT protein] (PMID 31610155)
- Ascorbic Acid inhibits the reaction [[the compound results in increased abundance of Lead] which results in decreased expression of CAT mRNA] (PMID 31610155)
- [the compound results in increased abundance of Lead] which results in decreased activity of CAT protein (PMID 31610155)
- [the compound results in increased abundance of Lead] which results in decreased expression of CAT mRNA (PMID 31610155)
- Rosmarinic Acid inhibits the reaction [[the compound results in increased abundance of Lead] which results in decreased activity of CAT protein] (PMID 31610155)
- Rosmarinic Acid inhibits the reaction [[the compound results in increased abundance of Lead] which results in decreased expression of CAT mRNA] (PMID 31610155)
- [sodium arsenite co-treated with Cadmium Chloride co-treated with chromic oxide co-treated with chromous chloride co-treated with the compound] results in decreased expression of CAT mRNA (PMID 12634122)
- [the compound co-treated with zinc protoporphyrin] results in decreased expression of CCDC6 mRNA (PMID 22839698)
- the compound promotes the reaction [Hemagglutinins results in increased secretion of CCL3 protein] (PMID 22839698)
- E 3330 inhibits the reaction [the compound results in increased expression of CCND1 protein] (PMID 23370007)
- [the compound co-treated with zinc protoporphyrin] results in increased expression of CDK13 mRNA (PMID 22839698)
- [sodium arsenite co-treated with the compound] results in decreased expression of CDK4 protein (PMID 38072110)
- [sodium arsenite co-treated with Cadmium Chloride co-treated with chromic oxide co-treated with chromous chloride co-treated with the compound] results in decreased expression of CDKN1A mRNA (PMID 12634122)
- [sodium arsenite co-treated with Cadmium Chloride co-treated with chromic oxide co-treated with chromous chloride co-treated with the compound] results in increased expression of CDKN2A mRNA (PMID 12634122)
- [the compound co-treated with zinc protoporphyrin] results in increased expression of CHD7 mRNA (PMID 22839698)
- [sodium arsenite co-treated with the compound] results in decreased expression of CHD8 protein (PMID 38072110)
- [sodium arsenite co-treated with the compound] results in increased expression of CHORDC1 protein (PMID 38072110)
- [sodium arsenite co-treated with the compound] results in decreased expression of CHPF protein (PMID 38072110)
- [sodium arsenite co-treated with Cadmium Chloride co-treated with chromic oxide co-treated with chromous chloride co-treated with the compound] results in decreased expression of CKB mRNA (PMID 12634122)
- [sodium arsenite co-treated with Cadmium Chloride co-treated with chromic oxide co-treated with chromous chloride co-treated with the compound] results in decreased expression of CKM mRNA (PMID 12634122)
- 2-(2-amino-3-methoxyphenyl)-4H-1-benzopyran-4-one inhibits the reaction [the compound results in decreased expression of CLDN5 protein] (PMID 24200059)
- 2-(4-morpholinyl)-8-phenyl-4H-1-benzopyran-4-one inhibits the reaction [the compound results in decreased expression of CLDN5 protein] (PMID 24200059)
- [sodium arsenite co-treated with the compound] results in increased expression of CLIP3 protein (PMID 38072110)
- [the compound results in increased abundance of Lead] which results in increased expression of CLPP mRNA (PMID 39547369)
- [the compound results in increased abundance of Lead] which results in increased expression of CLPP protein (PMID 39547369)
- [sodium arsenite co-treated with the compound] results in decreased expression of CLSTN1 protein (PMID 38072110)
- [sodium arsenite co-treated with the compound] results in increased expression of CLYBL protein (PMID 38072110)
- [the compound co-treated with zinc protoporphyrin] results in increased expression of CMBL mRNA (PMID 22839698)
- [sodium arsenite co-treated with Cadmium Chloride co-treated with chromic oxide co-treated with chromous chloride co-treated with the compound] results in increased expression of COL6A2 mRNA (PMID 12634122)
- WNT7A protein inhibits the reaction [the compound results in increased phosphorylation of CTNNB1 protein] (PMID 24999626)
- the compound promotes the reaction [Hemagglutinins results in increased secretion of CXCL8 protein] (PMID 22839698)
- [sodium arsenite co-treated with Cadmium Chloride co-treated with chromic oxide co-treated with chromous chloride co-treated with the compound] results in decreased expression of CXCR4 mRNA (PMID 12634122)
- [[amyloid beta-protein (1-40) co-treated with amyloid beta-protein (25-35)] co-treated with [the compound results in increased abundance of Lead]] affects the expression of CYCS protein (PMID 35300571)
- [the compound results in increased abundance of Lead] which affects the expression of CYCS protein (PMID 35300571)
- [[the compound results in increased abundance of Lead] which co-treated with amyloid beta-protein (1-40)] affects the expression of CYCS protein (PMID 35300571)
- [[the compound results in increased abundance of Lead] which co-treated with amyloid beta-protein (25-35)] affects the expression of CYCS protein (PMID 35300571)

Compound: lead acetate (MeSH C008261)
